Halima-5(6),13-dien-15-yl diphosphate (cpd21078) in ModelSEED biochemistry

formula C20H33O7P2, charge -3, mass 450.0; SMILES C/C(=C\COP(=O)([O-])OP(=O)([O-])[O-])CC[C@@]1(C)[C@@H]2CCCC(C)(C)C2=CC[C@@H]1C; InChIKey BPSHPRCHMGHBGC-AHKHSGQUSA-K

Synonyms: (2E)-3-methyl-5-[(1R,2S,8aS)-1,2,5,5-tetramethyl-1,2,3,5,6,7,8,8a-octahydronaphthalen-1-yl]pent-2-en-1-yl diphosphate; Tuberculosinyl diphosphate; halima-5,13-dien-15-yl diphosphate; halimadienyl diphosphate; tuberculosinol diphosphate; tuberculosinyl diphosphate; {[(2E)-5-[(1R,2S,8aR)-1,2,5,5-tetramethyl-1,2,3,5,6,7,8,8a-octahydronaphthalen-1-yl]-3-methylpent-2-en-1-yl phosphonato]oxy}phosphonate

KEGG C19836; MetaCyc CPD-10116; ChEBI 58822

Formed in:
- Geranylgeranyl diphosphate => Halima-5(6),13-dien-15-yl diphosphate (rxn16561, EC 5.5.1.16)
- geranylgeranyl diphosphate => H+ + Halima-5(6),13-dien-15-yl diphosphate (rxn49692)
Consumed in:
- H2O + Halima-5(6),13-dien-15-yl diphosphate => PPi + Tuberculosinol (rxn16669, EC 3.1.7.8)
- H2O + Halima-5(6),13-dien-15-yl diphosphate => PPi + (13S)-Isotuberculosinol (rxn16670, EC 3.1.7.9)
- H2O + Halima-5(6),13-dien-15-yl diphosphate => PPi + (13R)-edaxadiene (rxn47900)
- H+ + Adenosine + Halima-5(6),13-dien-15-yl diphosphate => PPi + 1-tuberculosinyladenosine (rxn52197)
- H+ + Adenosine + Halima-5(6),13-dien-15-yl diphosphate => PPi + 1-tuberculosinyladenosine (rxn59402)